HSD17B10 deficiency
KEGG variant 3028v1, Homo sapiens
Type: Loss of function
Gene: HSD17B10  3-hydroxyacyl-CoA dehydrogenase type-2 isoform 1

Variations:
  mutations; OmimVar: 300256

Networks:
  Valine, leucine and isoleucine degradation (nt06024)

Diseases:
  2-Methyl-3-hydroxybutyryl-CoA dehydrogenase (MHBD) deficiency (H00925)

References:
  Ofman R et al. 2-Methyl-3-hydroxybutyryl-CoA dehydrogenase deficiency is caused by mutations in the HADH2 gene. Am J Hum Genet 72:1300-7 (2003) PMID:12696021
